Possible Homo sapiens genes, matched automatically to the figure's text: PARP1, BRCA1, BARD1, DNA2, EXO1, PALB2, RAD51, BRCA2, XRCC4

Caption: Error-prone and error-free pathways of DNA double-strand break (DSB) repair. When a DSB is formed, it is repaired through one of two major repair mechanisms: non-homologous end joining (NHEJ, left) and homologous recombination (HR, right). In the NHEJ pathway, the DNA ends associate with the Ku70/80 heterodimer and DNA-dependent protein kinase catalytic subunit (DNA-PKcs), which further recruits Artemis, XRCC4, and Ligase IV to trim the DNA ends nucleolytically, fill in the DNA gap formed, and then ligate the two ends. NHEJ is a highly efficient DSB repair pathway, but it occasionally entails deletion or insertion of several nucleotides. In the HR pathway, PARP1 binds to the DSBs, and the Mre11/Rad50/Nbs1 complex is recruited to the DSBs, followed by recruitment of CtIP and BRCA1/BARD1 to initiate DSB end resection. Extensive end resection is catalyzed by EXO1 and DNA2/BLM to yield long single-stranded DNA (ssDNA) tails, which become coated by replication protein A (RPA). The BRCA2/PALB2/BRCA1 complex facilitates replacement of RPA with RAD51. The RAD51–ssDNA filament seeks the homologous DNA sequence on its sister chromatid or on the homologous chromosome and catalyzes the formation of displacement loop (D-loop). DNA polymerization occurs by using the sister chromatid as a template, and the resolution of the resulting complex produces an accurate copy of the template.
Paper: A Newly Assigned Role of CTCF in Cellular Response to Broken DNAs. Mi Ae Kang, et al. Biomolecules. 2021 Mar;11(3):363. PMC7997455, Figure 1
Pathway figure: Error-prone and error-free pathways of DNA double-strand break (DSB) repair
